Schematic diagrams showing the roles of ATP and P2X receptors in the micturition pathway
Purinoceptors as therapeutic targets for lower urinary tract dysfunction. Anthony P D W Ford, et al. Br J Pharmacol. 2006 Feb;147(Suppl 2):S132-S143. PMC1751490, F2

Schematic diagrams showing the roles of ATP and P2X receptors in the micturition pathway. (a) Mechanical distension or damage to the urothelium causes release of ATP, and this release is augmented in disease states such as interstitial cystitis, benign prostate hyperplasia, or spinal cord injury. ATP acts on P2X3 and P2X2/3 receptors on the peripheral terminals of Aδ- and C-bladder afferents, where it may convey mechanosensory and nociceptive information to the spinal cord. (b) At the central terminals of primary sensory afferents within the dorsal horn of the spinal cord, ATP may be coreleased with glutamate. P2X receptors are expressed on both presynaptic and postsynaptic membranes. Presynaptic P2X3 and P2X2/3 receptors are thought to be important in facilitating glutamate release. In addition, P2X4 and P2X7 receptors present on microglia may mediate inflammatory responses, thus contributing to hyperexcitability at these synapses. (c) Excitation of parasympathetic efferents causes corelease of ATP with acetylcholine from the nerve terminal. These neurotransmitters act on P2X1 and muscarinic (M3) receptors, respectively, present on the postjunctional membrane to cause detrusor smooth muscle contraction.
